Caption: Schematic overview of metabolic pathway for SHK biosynthesis in Escherichia coli. Red-line crosses denote disrupted genes and bold green arrows denote steps that are overexpressed. Dashed arrows represent two or more steps. 6PGNL, 6-phosphogluconolactone; OAA, oxaloacetate; CIT, citrate; ptsG, glucose specific sugar: phosphoenolpyruvate phosphotransferase; galP, D-galactose transporter; shiA, shikimate transporter; ydiN, hypothetical transport protein; zwf, glucose-6-phosphate 1-dehydrogenase; tktA, transketolase; talB, transaldolase; pykA, pyruvate kinase 2; ppsA, phosphoenolpyruvate synthase; aroG, aroF, aroH, DAHP synthase; aroB, DHQ synthase; aroD, DHQ dehydratase; aroE, shikimate dehydrogenase; aroK, shikimate kinase; aroL, shikimate kinase 2; tyrR, tyrosine dependent transcriptional regulator.
Paper: Artificial cell factory design for shikimate production in Escherichia coli. Han-Na Lee, et al. J Ind Microbiol Biotechnol. 2021 Dec;48(9-10):kuab043. PMC8788726, F1
Pathway figure: Artificial cell factory design for shikimate production in Escherichia coli
